Curated chemical-gene interactions, Comparative Toxicogenomics Database
Organism: Homo sapiens

The compound results in increased expression of mRNA:
- CYP24A1 (PMID 7530193)

Interactions in context:
- the compound affects the reaction [Calcitriol binds to VDR protein] (PMID 7530193)

Effects on cell and tissue processes:
- the compound results in decreased cell population proliferation, in Bone and Bones, Cells, Cultured (PMID 3873510)
- the compound results in increased cell population proliferation, in Bone and Bones, Cells, Cultured (PMID 3873510)

Compound: 1,24,25-trihydroxyvitamin D3 (MeSH C013721)
